asoxime chloride
Rattus norvegicus, Comparative Toxicogenomics Database, MeSH C022870

Asoxime chloride results in decreased activity of protein:
- Gsr, Sod1 (PMID 37572873)

Asoxime chloride results in increased activity of protein:
- Cat (PMID 37572873)

Interactions in context:
- asoxime chloride affects the reaction [Physostigmine results in decreased activity of ACHE protein] (PMID 30176331)
- asoxime chloride affects the reaction [Pyridostigmine Bromide results in decreased activity of ACHE protein] (PMID 30176331)
- [asoxime chloride co-treated with 1-(4-carbamoylpyridinium)-4-(4-hydroxyiminomethylpyridinium)but-2-ene] inhibits the reaction [VX-agent results in decreased activity of ACHE protein] (PMID 22013137)
- [asoxime chloride co-treated with Trimedoxime] inhibits the reaction [VX-agent results in decreased activity of ACHE protein] (PMID 22013137)
- asoxime chloride inhibits the reaction [cyclohexyl methylphosphonofluoridate results in decreased activity of ACHE protein] (PMID 16025528, 18547554, 19778210)
- asoxime chloride inhibits the reaction [Memantine inhibits the reaction [Soman results in decreased activity of ACHE protein]] (PMID 30682440)
- asoxime chloride inhibits the reaction [Paraoxon results in decreased activity of ACHE protein] (PMID 20971170, 23220589)
- asoxime chloride inhibits the reaction [Sarin results in decreased activity of ACHE protein] (PMID 16025528, 25894563)
- asoxime chloride inhibits the reaction [Soman results in decreased activity of ACHE protein] (PMID 18547554, 30682440)
- asoxime chloride inhibits the reaction [tabun results in decreased activity of ACHE protein] (PMID 19746406)
- asoxime chloride inhibits the reaction [VX-agent results in decreased activity of ACHE protein] (PMID 22013137)
- asoxime chloride promotes the reaction [Physostigmine inhibits the reaction [Soman results in decreased activity of ACHE protein]] (PMID 30682440)
- asoxime chloride promotes the reaction [Pyridostigmine Bromide inhibits the reaction [Soman results in decreased activity of ACHE protein]] (PMID 30682440)
- asoxime chloride results in decreased susceptibility to [tabun results in decreased activity of ACHE protein] (PMID 20167212)
- [tariquidar co-treated with asoxime chloride co-treated with Atropine] inhibits the reaction [Soman results in decreased activity of ACHE protein] (PMID 21600273)
- [Trimedoxime co-treated with asoxime chloride] results in decreased susceptibility to [tabun results in decreased activity of ACHE protein] (PMID 20167212)
- [asoxime chloride co-treated with Atropine co-treated with Diazepam] affects the reaction [Soman affects the expression of BAX mRNA] (PMID 21971501)
- [asoxime chloride co-treated with Atropine co-treated with Diazepam] affects the reaction [Soman affects the phosphorylation of CREB1 protein] (PMID 21971501)
- [asoxime chloride co-treated with Atropine co-treated with Diazepam] affects the reaction [Soman results in increased expression of FOS protein] (PMID 21971501)
- [asoxime chloride co-treated with Atropine co-treated with Diazepam] affects the reaction [Soman affects the phosphorylation of JUN protein] (PMID 21971501)
- [asoxime chloride co-treated with Atropine co-treated with Diazepam] affects the reaction [Soman results in increased phosphorylation of MAPK1 protein] (PMID 21971501)
- [asoxime chloride co-treated with Atropine co-treated with Diazepam] affects the reaction [Soman results in increased phosphorylation of MAPK14 protein] (PMID 21971501)
- [asoxime chloride co-treated with Atropine co-treated with Diazepam] affects the reaction [Soman results in increased phosphorylation of MAPK3 protein] (PMID 21971501)
- [asoxime chloride co-treated with Atropine co-treated with Diazepam] affects the reaction [Soman results in increased phosphorylation of MAPK8 protein] (PMID 21971501)
- asoxime chloride inhibits the reaction [Dichlorvos results in decreased activity of PON1 protein] (PMID 29098328)
- [asoxime chloride co-treated with Atropine co-treated with Diazepam] affects the reaction [Soman affects the phosphorylation of RELA protein] (PMID 21971501)

Effects on cell and tissue processes:
- asoxime chloride inhibits the reaction [Sarin results in decreased acetylcholinesterase activity], in Blood, Diaphragm, Brain (PMID 25894563)
- asoxime chloride inhibits the reaction [Dichlorvos results in increased lipid catabolic process], in Brain (PMID 29098328)
- [asoxime chloride co-treated with Atropine] inhibits the reaction [cyclohexyl methylphosphonofluoridate results in increased neuron death] (PMID 17685413)
- asoxime chloride results in increased positive regulation of lipid catabolic process, in Brain (PMID 37572873)
- asoxime chloride results in increased positive regulation of protein oxidation, in Brain (PMID 37572873)
- asoxime chloride results in decreased response to toxic substance, in Body Regions (PMID 30682440)
- [asoxime chloride results in decreased response to toxic substance] which results in decreased susceptibility to Soman, in Body Regions (PMID 30682440)
- [Atropine co-treated with asoxime chloride] results in decreased response to toxic substance, in Body Regions (PMID 30682440)
- [[Atropine co-treated with asoxime chloride] results in decreased response to toxic substance] which results in decreased susceptibility to Soman, in Body Regions (PMID 30682440)
- [[Memantine co-treated with Physostigmine] results in increased response to xenobiotic stimulus] results in increased susceptibility to [Atropine co-treated with asoxime chloride], in Body Regions (PMID 30682440)
- [[Memantine co-treated with Physostigmine] results in increased response to xenobiotic stimulus] which results in increased susceptibility to asoxime chloride, in Body Regions (PMID 30682440)
- [[Memantine co-treated with Pyridostigmine Bromide] results in increased response to xenobiotic stimulus] results in increased susceptibility to [Atropine co-treated with asoxime chloride], in Body Regions (PMID 30682440)
- [[Memantine co-treated with Pyridostigmine Bromide] results in increased response to xenobiotic stimulus] which results in increased susceptibility to asoxime chloride, in Body Regions (PMID 30682440)
- [Memantine results in increased response to xenobiotic stimulus] results in increased susceptibility to [Atropine co-treated with asoxime chloride], in Body Regions (PMID 30682440)
- [Memantine results in increased response to xenobiotic stimulus] results in increased susceptibility to [Atropine co-treated with asoxime chloride co-treated with Diazepam], in Body Regions (PMID 30682440)
- [Physostigmine affects response to xenobiotic stimulus] affects the susceptibility to [Atropine co-treated with asoxime chloride], in Body Regions (PMID 30682440)
- [[Physostigmine co-treated with Pyridostigmine Bromide] results in increased response to xenobiotic stimulus] which results in increased susceptibility to asoxime chloride, in Body Regions (PMID 30682440)
- [Pyridostigmine Bromide affects response to xenobiotic stimulus] affects the susceptibility to [Atropine co-treated with asoxime chloride], in Body Regions (PMID 30682440)
- asoxime chloride inhibits the reaction [Dichlorvos results in increased superoxide anion generation], in Plasma (PMID 29098328)
- asoxime chloride inhibits the reaction [Dichlorvos results in increased superoxide anion generation], in Brain (PMID 29098328)
- asoxime chloride inhibits the reaction [Dichlorvos results in decreased superoxide dismutase activity], in Plasma (PMID 29098328)
- asoxime chloride results in decreased superoxide dismutase activity, in Serum (PMID 38992768)
